MNXR154018: Cis 4 Hydroxy D proline transport via ABC system

Reaction: Cis 4 Hydroxy D proline (MNXM1091957) [side 1] + H(+) (MNXM1) [side 1] + ADP (MNXM40333) [side 1] + phosphate (MNXM9) [side 1] = Cis 4 Hydroxy D proline (MNXM1091957) [side 2] + ATP (MNXM3) [side 1] + H2O (WATER) [side 1]
Mass and charge balanced. Transport between compartments.

The same reaction in each source database:
- BiGG 4HPRODCabcpp (Cis 4 Hydroxy D proline transport via ABC system): ADP C10H12N5O10P2 [cytosol] + H+ [cytosol] + Phosphate [cytosol] + Cis 4 Hydroxy D proline [cytosol] = ATP C10H12N5O13P3 [cytosol] + H2O H2O [cytosol] + Cis 4 Hydroxy D proline [periplasm]
